Organism: Homo sapiens
Source: DIANA-TarBase

Experimentally supported targets (14):
ATP5F1B, ETFA, IPO5, LRRC10B, PPTC7, RAD23B, RAPGEF2, RBM14, RRM2B, RRS1, SIPA1, TRAF3, TUBB1, WASF2

microRNA: hsa-miR-4772-3p
